MNXR136801: R08522

Reaction: Thyroglobulin triiodothyronine (MNXM13042) + Thyroglobulin dehydroalanine (MNXM727951) + 2 H2O (WATER) = Thyroglobulin 3,5-diiodotyrosine (MNXM5952) + Thyroglobulin 3-Iodotyrosine (MNXM5953) + H2O2 (MNXM732620)
Mass and charge balanced.
EC numbers: 1.11.1.8 (iodide peroxidase)

The same reaction in each source database:
- ModelSEED rxn12165 (R08522; Iodide:hydrogen-peroxide oxidoreductase): H2O2 + Thyroglobulin 3,5-diiodotyrosine + Thyroglobulin 3-Iodotyrosine = 2 H2O + Thyroglobulin triiodothyronine + Thyroglobulin aminoacrylate
